saccharochelin A, saccharochelin B, saccharochelin C, saccharochelin D and 4 more biosynthetic gene cluster from Saccharothrix sp. (MIBiG BGC0002424)

Organism: Saccharothrix sp. (NCBI taxon 1873460)
Biosynthetic class: NRPS, Type I
Locus: MW298647.1. Evidence linking the locus to the compound: Heterologous expression; Knock-out studies
Annotation: completeness unknown, quality questionable.

Compounds
- saccharochelin A: SMILES CCCCCCCCCCCC(=O)N[C@@H](CCCN(O)C=O)C(=O)N[C@@H](CO)C(=O)N(O)CCC[C@@H]1NC(=O)[C@H](CCCN(O)C=O)NC1=O; database ids npatlas:NPA033296
- saccharochelin B: SMILES CC(C)CCCCCCCCC(=O)N[C@@H](CCCN(O)C=O)C(=O)N[C@@H](CO)C(=O)N(O)CCC[C@@H]1NC(=O)[C@H](CCCN(O)C=O)NC1=O; database ids npatlas:NPA033297
- saccharochelin C: SMILES CCCCCCCCCCCCC(=O)N[C@@H](CCCN(O)C=O)C(=O)N[C@@H](CO)C(=O)N(O)CCC[C@@H]1NC(=O)[C@H](CCCN(O)C=O)NC1=O; database ids npatlas:NPA033298
- saccharochelin D: SMILES CC(C)CCCCCCCCCC(=O)N[C@@H](CCCN(O)C=O)C(=O)N[C@@H](CO)C(=O)N(O)CCC[C@@H]1NC(=O)[C@H](CCCN(O)C=O)NC1=O; database ids npatlas:NPA033299
- saccharochelin E: SMILES CCCCCCCCCCCCCC(=O)N[C@@H](CCCN(O)C=O)C(=O)N[C@@H](CO)C(=O)N(O)CCC[C@@H]1NC(=O)[C@H](CCCN(O)C=O)NC1=O; database ids npatlas:NPA033300
- saccharochelin F: SMILES CC(C)CCCCCCCCCCC(=O)N[C@@H](CCCN(O)C=O)C(=O)N[C@@H](CO)C(=O)N(O)CCC[C@@H]1NC(=O)[C@H](CCCN(O)C=O)NC1=O; database ids npatlas:NPA033301
- saccharochelin G: SMILES CC(C)CCCCCCCCCCCC(=O)N[C@@H](CCCN(O)C=O)C(=O)N[C@@H](CO)C(=O)N(O)CCC[C@@H]1NC(=O)[C@H](CCCN(O)C=O)NC1=O; database ids npatlas:NPA033302
- saccharochelin H: SMILES CCC(C)CCCCCCCCCCC(=O)N[C@@H](CCCN(O)C=O)C(=O)N[C@@H](CO)C(=O)N(O)CCC[C@@H]1NC(=O)[C@H](CCCN(O)C=O)NC1=O; database ids npatlas:NPA033303

Genes, in cluster order
- sacA (QYI86758.1; 582 aa, - strand): putative ABC transporter. predicted role: transport
- sacB (QYI86759.1; 545 aa, - strand): putative ABC transporter. predicted role: transport
- sacC (QYI86760.1; 442 aa, + strand): putative L-ornithine N5-oxygenase. predicted role: biosynthetic; domains Orn_monoox
- sacD (QYI86761.1; 336 aa, + strand): putative ABC transporter. predicted role: transport
- sacE (QYI86762.1; 4443 aa, + strand): non-ribosomal peptide synthetase. predicted role: biosynthetic; domain order Condensation_Starter - AMP-binding - PCP - Condensation_DCL - AMP-binding - PCP - Condensation_DCL - AMP-binding - PCP - Condensation_LCL - AMP-binding - PCP - Condensation_LCL
- sacF (QYI86763.1; 64 aa, + strand): MbtH-like protein. predicted role: biosynthetic, additional

References: PMID 34323485, doi:10.1021/acs.jnatprod.1c00155